Pathway: Metabolic pathways (part 39 of 40)
KEGG reference pathway map01100

Further reactions:
- N-Acetyl-D-galactosamine <=> N-Acetyl-alpha-D-galactosamine 1-phosphate. Reaction R08967: N-Acetyl-D-galactosamine + ATP <=> N-Acetyl-alpha-D-galactosamine 1-phosphate + ADP [EC 2.7.1.157, 2.7.1.162]. Catalysed by N-acetylgalactosamine kinase (GALK2, K18674).
- 7(1)-Hydroxychlorophyll a <=> Chlorophyll b. Reaction R09069: 7(1)-Hydroxychlorophyll a + NAD+ <=> Chlorophyll b + NADH + H+ [EC 1.1.1.294]. Catalysed by chlorophyll(ide) b reductase (NOL, NYC1, K13606).
- Chlorophyll b <=> Chlorophyllide b. Reaction R09067: Chlorophyllide b + Phytyl diphosphate <=> Chlorophyll b + Diphosphate [EC 2.5.1.62]. Catalysed by chlorophyll/bacteriochlorophyll a synthase (chlG, bchG, K04040).
- Chlorophyll b <=> Chlorophyllide b. Reaction R09068: Chlorophyll b + H2O <=> Chlorophyllide b + Phytol [EC 3.1.1.14]. Catalysed by chlorophyllase (K08099).
- 7(1)-Hydroxychlorophyll a <=> Chlorophyll b. Reaction R09070: 7(1)-Hydroxychlorophyll a + NADP+ <=> Chlorophyll b + NADPH + H+ [EC 1.1.1.294]. Catalysed by chlorophyll(ide) b reductase (NOL, NYC1, K13606).
- 7(1)-Hydroxychlorophyll a <=> Chlorophyll a. Reaction R09071: 7(1)-Hydroxychlorophyll a + 2 Reduced ferredoxin + 2 H+ <=> Chlorophyll a + 2 Oxidized ferredoxin + H2O [EC 1.17.7.2]. Catalysed by 7-hydroxymethyl chlorophyll a reductase (HCAR, K18010).
- Ethanol <=> Acetaldehyde. Reaction R09127: Ethanol + 2 Ferricytochrome cL <=> Acetaldehyde + 2 Ferrocytochrome cL + 2 H+ [EC 1.1.2.7]. Catalysed by methanol dehydrogenase (cytochrome c) subunit 1 (mdh1, mxaF, K14028); methanol dehydrogenase (cytochrome c) subunit 2 (mdh2, mxaI, K14029).
- 7,9,12-Decaketide intermediate 4 <=> 7,9,12-Decaketide intermediate 5. Reaction R09264: 7,9,12-Decaketide intermediate 4 + NADPH + H+ <=> 7,9,12-Decaketide intermediate 5 + NADP+ [EC 1.1.1.-]. Catalysed by ketoreductase (actIII, oxyJ, K12420).
- 7,9,12-Decaketide intermediate 5 <=> 7,9,12-Decaketide intermediate 6. Reaction R09267: 7,9,12-Decaketide intermediate 5 <=> 7,9,12-Decaketide intermediate 6 + 2 H2O [EC 4.2.1.-]. Catalysed by bifunctional aromatase (cyclase/dehydratase) (snoaE, aknE1, K15884).
- Reaction R09326: 7,9,12-Decaketide intermediate 6 <=> 12-Deoxyaklanonic acid. Catalysed by cyclase (oxyN, snoaM, K14250).
- Codeine <=> Morphine. Reaction R09402: Codeine + 2-Oxoglutarate + Oxygen <=> Morphine + Formaldehyde + Succinate + CO2 [EC 1.14.11.32]. Catalysed by codeine 3-O-demethylase (CODM, K14975).
- Links Long-chain acyl-CoA and CoA. Reaction R09450: Long-chain acyl-CoA + H2O <=> Long-chain fatty acid + CoA [EC 3.1.2.2]. Catalysed by acyl-coenzyme A thioesterase 1/2/4 (ACOT1_2_4, K01068); acyl-coenzyme A thioesterase THEM4 (THEM4, CTMP, K16339); acyl-coenzyme A thioesterase 7 (ACOT7, K17360); acyl-coenzyme A thioesterase THEM5 (THEM5, K22554); acyl-coenzyme A thioesterase MBLAC2 (MBLAC2, K28199).
- Ethanol <=> Acetaldehyde. Reaction R09479: Ethanol + Ubiquinone <=> Acetaldehyde + Ubiquinol [EC 1.1.5.5]. Catalysed by alcohol dehydrogenase (quinone), dehydrogenase subunit (adhA, K22473); alcohol dehydrogenase (quinone), cytochrome c subunit (adhB, K22474).
- Prostaglandin F2alpha <=> Prostaglandin H2. Reaction R09506: Thioredoxin + Prostaglandin H2 <=> Thioredoxin disulfide + Prostaglandin F2alpha [EC 1.11.1.20]. Catalysed by prostamide/prostaglandin F2alpha synthase (PRXL2B, FAM213B, K15717).
- FADH2 <=> FAD. Reaction R09520: FAD + NADPH + H+ <=> FADH2 + NADP+ [EC 1.5.1.30, 1.5.1.45]. Catalysed by biliverdin reductase / flavin reductase (BLVRB, K05901); FAD reductase [NAD(P)H] (K16902).
- FADH2 <=> FAD. Reaction R09748: FADH2 + NAD+ <=> FAD + NADH + H+ [EC 1.5.1.36, 1.5.1.37, 1.5.1.45]. Catalysed by flavin reductase (NADH) (hpaC, K00484); flavin reductase (tftC, tcpX, K15245); FAD reductase [NAD(P)H] (K16902); flavin reductase (NADH) subunit 1 (nfr1, K22393); flavin reductase (NADH) subunit 2 (nfr2, K22394); flavin-dependent trigonelline monooxygenase, reductase component (tgnA, K23462); 4-hydroxyphenylacetate 3-hydroxylase, reductase component (C1-hpah, K23470); resorcinol 4-hydroxylase (FADH2) reductase component (graD, K29134).
- Reduced riboflavin <=> Riboflavin. Reaction R09750: Reduced riboflavin + NAD+ <=> Riboflavin + NADH + H+ [EC 1.5.1.36, 1.5.1.41]. Catalysed by flavin reductase (NADH) (hpaC, K00484); NAD(P)H-flavin reductase (fre, ubiB, K05368); flavin reductase (NADH) subunit 1 (nfr1, K22393); flavin reductase (NADH) subunit 2 (nfr2, K22394); 4-hydroxyphenylacetate 3-hydroxylase, reductase component (C1-hpah, K23470).
- Phosphatidylinositol-3,4,5-trisphosphate <=> 1-Phosphatidyl-1D-myo-inositol 3,4-bisphosphate. Reaction R09827: Phosphatidylinositol-3,4,5-trisphosphate + H2O <=> 1-Phosphatidyl-1D-myo-inositol 3,4-bisphosphate + Orthophosphate [EC 3.1.3.36, 3.1.3.86]. Catalysed by inositol polyphosphate 5-phosphatase INPP5B/F (INPP5B_F, K01099); phosphatidylinositol-3,4,5-trisphosphate 5-phosphatase 1 (SHIP1, INPP5D, K03084); phosphatidylinositol-3,4,5-trisphosphate 5-phosphatase 2 (SHIP2, INPPL1, K15909); inositol polyphosphate 5-phosphatase INPP5E (INPP5E, K20278); synaptojanin (SYNJ, K20279).
- Leukotriene C4 <=> Leukotriene D4. Reaction R09875: Leukotriene C4 + H2O <=> Leukotriene D4 + L-Glutamate [EC 3.4.19.14]. Catalysed by gamma-glutamyltranspeptidase / glutathione hydrolase / leukotriene-C4 hydrolase (GGT1_5, CD224, K18592).
- 1D-chiro-Inositol <=> 1-Keto-D-chiro-inositol. Reaction R09951: 1D-chiro-Inositol + NAD+ <=> 1-Keto-D-chiro-inositol + NADH + H+ [EC 1.1.1.369]. Catalysed by myo-inositol 2-dehydrogenase / D-chiro-inositol 1-dehydrogenase (iolG, K00010).
- Reaction R09952: 1-Keto-D-chiro-inositol <=> 2,4,6/3,5-Pentahydroxycyclohexanone [EC 5.3.99.11]. Catalysed by 2-keto-myo-inositol isomerase (iolI, K06606).
- scyllo-Inositol <=> 2,4,6/3,5-Pentahydroxycyclohexanone. Reaction R09953: scyllo-Inositol + NAD+ <=> 2,4,6/3,5-Pentahydroxycyclohexanone + NADH + H+ [EC 1.1.1.370]. Catalysed by scyllo-inositol 2-dehydrogenase (NAD+) (iolX, K16043).
- scyllo-Inositol <=> 2,4,6/3,5-Pentahydroxycyclohexanone. Reaction R09954: scyllo-Inositol + NADP+ <=> 2,4,6/3,5-Pentahydroxycyclohexanone + NADPH + H+ [EC 1.1.1.371, 1.1.1.-]. Catalysed by scyllo-inositol 2-dehydrogenase (NADP+) (iolW, K16044); scyllo-inositol 2-dehydrogenase (NADP+) (iolU, K22230).
- 2,3-Epoxymenaquinone <=> Menaquinol. Reaction R09991: 2,3-Epoxymenaquinone + Gla protein + H2O <=> Menaquinol + Gla protein precursor + CO2 + Oxygen [EC 4.1.1.90]. Catalysed by vitamin K-dependent gamma-carboxylase (GGCX, K10106).
- 2,3-Epoxymenaquinone <=> Menaquinone. Reaction R09992: 2,3-Epoxymenaquinone + Dithiothreitol <=> Menaquinone + Oxidized dithiothreitol + H2O [EC 1.17.4.4]. Catalysed by vitamin-K-epoxide reductase (warfarin-sensitive) (VKORC1, K05357).
- Linamarin <=> Acetone cyanohydrin. Reaction R10040: Linamarin + H2O <=> Acetone cyanohydrin + beta-D-Glucose [EC 3.2.1.21]. Catalysed by beta-glucosidase (K01188); beta-glucosidase (bglX, K05349); beta-glucosidase (bglB, K05350).
- Ecgonine methyl ester <=> Ecgonone methyl ester. Reaction R10114: Ecgonine methyl ester + NADP+ <=> Ecgonone methyl ester + NADPH + H+ [EC 1.1.1.334]. Catalysed by methylecgonone reductase (MecgoR, K19651).
- Biotin sulfoxide <=> Biotin. Reaction R10127: Biotin sulfoxide + NADPH + H+ <=> Biotin + NADP+ + H2O [EC 1.-.-.-]. Catalysed by biotin/methionine sulfoxide reductase (bisC, K08351).
- Furfural <=> 2-Furoate. Reaction R10212: Furfural + H2O + Oxygen <=> 2-Furoate + Hydrogen peroxide. Catalysed by 5-(hydroxymethyl)furfural/furfural oxidase (hmfH, K16873).
- 2-Furoate <=> 2-Furoyl-CoA. Reaction R02986: ATP + 2-Furoate + CoA <=> AMP + Diphosphate + 2-Furoyl-CoA [EC 6.2.1.31]. Catalysed by 2-furoate---CoA ligase (hmfD, K16876).
- 2-Furoyl-CoA <=> S-(5-Hydroxy-2-furoyl)-CoA. Reaction R02987: 2-Furoyl-CoA + Acceptor + H2O <=> S-(5-Hydroxy-2-furoyl)-CoA + Reduced acceptor [EC 1.3.99.8]. Catalysed by 2-furoyl-CoA dehydrogenase large subunit (hmfA, K16877); 2-furoyl-CoA dehydrogenase FAD binding subunit (hmfB, K16878); 2-furoyl-CoA dehydrogenase 2Fe-2S iron sulfur subunit (hmfC, K16879).
- S-(5-Hydroxy-2-furoyl)-CoA <=> 2-Oxoglutaryl-CoA. Reaction R10211: S-(5-Hydroxy-2-furoyl)-CoA + H2O <=> 2-Oxoglutaryl-CoA [EC 3.1.1.-].
- 2-Oxoglutaryl-CoA <=> 2-Oxoglutarate. Reaction R10210: 2-Oxoglutaryl-CoA + H2O <=> 2-Oxoglutarate + CoA. Catalysed by 2-oxoglutaroyl-CoA hydrolase (hmfE, K16880).
- Nitroalkane <=> Nitrite. Reaction R10388: Nitroalkane + H2O + Oxygen <=> Aldehyde + Nitrite + Hydrogen peroxide [EC 1.7.3.1]. Catalysed by nitroalkane oxidase (NAO, K19823).
- Nitroalkane <=> Nitrite. Reaction R10389: Nitroalkane + H2O + Oxygen <=> Ketone + Nitrite + Hydrogen peroxide [EC 1.7.3.1]. Catalysed by nitroalkane oxidase (NAO, K19823).
- Maltose 6'-phosphate <=> Maltose. Reaction R10486: Maltose 6'-phosphate + H2O <=> Maltose + Orthophosphate [EC 3.1.3.90]. Catalysed by maltose 6'-phosphate phosphatase (mapP, K06896).
- N-Acetylaspartylglutamylglutamate <=> N-Acetylaspartylglutamate. Reaction R10688: N-Acetylaspartylglutamylglutamate + H2O <=> N-Acetylaspartylglutamate + L-Glutamate [EC 3.4.17.21]. Catalysed by glutamate carboxypeptidase II (folate hydrolase 1) (FOLH1, GCPII, K14592).
- N-Acetylaspartylglutamate <=> N-Acetyl-L-aspartate. Reaction R10678: ATP + N-Acetyl-L-aspartate + L-Glutamate <=> ADP + Orthophosphate + N-Acetylaspartylglutamate [EC 6.3.2.41, 6.3.2.42]. Catalysed by beta-citrylglutamate/N-acetylaspartylglutamate synthase (RIMKLB, NAAGS-I, K18310); N-acetylaspartylglutamate/N-acetylaspartylglutamylglutamate synthase (RIMKLA, NAAGS-II, K18311).
- N-Acetylaspartylglutamate <=> N-Acetyl-L-aspartate. Reaction R10687: N-Acetylaspartylglutamate + H2O <=> N-Acetyl-L-aspartate + L-Glutamate [EC 3.4.17.21]. Catalysed by glutamate carboxypeptidase II (folate hydrolase 1) (FOLH1, GCPII, K14592).
- 2-Dehydro-3-deoxy-L-fuconate <=> 2,4-Diketo-3-deoxy-L-fuconate. Reaction R10690: 2-Dehydro-3-deoxy-L-fuconate + NAD+ <=> 2,4-Diketo-3-deoxy-L-fuconate + NADH + H+ [EC 1.1.1.434, 1.1.1.-]. Catalysed by 2-dehydro-3-deoxy-L-fuconate 4-dehydrogenase (K18335).
- N-Acetylaspartylglutamylglutamate <=> N-Acetylaspartylglutamate. Reaction R10693: ATP + N-Acetylaspartylglutamate + L-Glutamate <=> ADP + Orthophosphate + N-Acetylaspartylglutamylglutamate [EC 6.3.2.42]. Catalysed by N-acetylaspartylglutamate/N-acetylaspartylglutamylglutamate synthase (RIMKLA, NAAGS-II, K18311).
- Propane <=> Propan-2-ol. Reaction R10702: Propane + NADH + H+ + Oxygen <=> Propan-2-ol + NAD+ + H2O [EC 1.14.13.227]. Catalysed by propane 2-monooxygenase large subunit (prmA, K18223); propane 2-monooxygenase small subunit (prmC, K18224); propane monooxygenase reductase component (prmB, K18225); propane monooxygenase coupling protein (prmD, K18226).
- Propan-2-ol <=> Acetone. Reaction R01550: Acetone + NADPH + H+ <=> Propan-2-ol + NADP+ [EC 1.1.1.80]. Catalysed by isopropanol dehydrogenase (NADP+) (adh, K23259).
- Propan-2-ol <=> Acetone. Reaction R10703: Propan-2-ol + NAD+ <=> Acetone + NADH + H+ [EC 1.1.1.-]. Catalysed by alcohol dehydrogenase (adh2, K18369); alcohol dehydrogenase (adh3, K18370); NAD+-dependent secondary alcohol dehydrogenase Adh1 (adh1, K18382).
- Propane-1,2-diol <=> Hydroxyacetone. Reaction R10717: Propane-1,2-diol + NAD+ <=> Hydroxyacetone + NADH + H+ [EC 1.1.1.6]. Catalysed by glycerol dehydrogenase (gldA, K00005).
- 2-Aminoethylphosphonate <=> (2-Amino-1-hydroxyethyl)phosphonate. Reaction R10724: 2-Aminoethylphosphonate + 2-Oxoglutarate + Oxygen <=> (2-Amino-1-hydroxyethyl)phosphonate + Succinate + CO2 [EC 1.14.11.46]. Catalysed by 2-aminoethylphosphonate dioxygenase (phnY, K21195).
- (2-Amino-1-hydroxyethyl)phosphonate <=> Glycine. Reaction R10722: (2-Amino-1-hydroxyethyl)phosphonate + Oxygen <=> Glycine + Orthophosphate [EC 1.13.11.78]. Catalysed by (hydroxymethyl)phosphonate/2-amino-1-hydroxyethylphosphonate dioxygenase (phnZ1, K05915); 2-amino-1-hydroxyethylphosphonate dioxygenase (glycine-forming) (phnZ, K21196).
- Reaction R10759: 3-Hydroxyisovaleryl-CoA <=> 3-Hydroxyisovalerate.
- L-Rhamnose <=> L-Rhamnono-1,4-lactone. Reaction R10788: L-Rhamnose + NADP+ <=> L-Rhamnono-1,4-lactone + NADPH + H+ [EC 1.1.1.377, 1.1.1.378]. Catalysed by L-rhamnose 1-dehydrogenase (LRA1, K18337).
- Very-long-chain (3R)-3-hydroxyacyl-CoA <=> Very-long-chain 3-oxoacyl-CoA. Reaction R10826: Very-long-chain (3R)-3-hydroxyacyl-CoA + NADP+ <=> Very-long-chain 3-oxoacyl-CoA + NADPH + H+ [EC 1.1.1.330]. Catalysed by 17beta-estradiol 17-dehydrogenase / very-long-chain 3-oxoacyl-CoA reductase (HSD17B12, KAR, K10251).
- Very-long-chain (3R)-3-hydroxyacyl-CoA <=> Very-long-chain trans-2,3-dehydroacyl-CoA. Reaction R10827: Very-long-chain (3R)-3-hydroxyacyl-CoA <=> Very-long-chain trans-2,3-dehydroacyl-CoA + H2O [EC 4.2.1.134]. Catalysed by very-long-chain (3R)-3-hydroxyacyl-CoA dehydratase (HACD, PHS1, K10703).
- L-Allothreonine <=> L-2-Amino-3-oxobutanoic acid. Reaction R10851: L-Allothreonine + NADP+ <=> L-2-Amino-3-oxobutanoic acid + NADPH + H+ [EC 1.1.1.381]. Catalysed by 3-hydroxy acid dehydrogenase / malonic semialdehyde reductase (ydfG, K16066).
- 1-Phosphatidyl-1D-myo-inositol 3,5-bisphosphate <=> 1-Phosphatidyl-1D-myo-inositol 5-phosphate. Reaction R10928: 1-Phosphatidyl-1D-myo-inositol 3,5-bisphosphate + H2O <=> 1-Phosphatidyl-1D-myo-inositol 5-phosphate + Orthophosphate [EC 3.1.3.95]. Catalysed by myotubularin (MTM1, K01108); myotubularin-related protein 1/2 (MTMR1_2, K18081); myotubularin-related protein 3/4 (MTMR3_4, ZFYVE10_11, K18082); myotubularin-related protein 6/7/8 (MTMR6_7_8, K18083); myotubularin-related protein 14 (MTMR14, K18086).
- 1-Phosphatidyl-1D-myo-inositol 5-phosphate <=> 1-Phosphatidyl-D-myo-inositol 4,5-bisphosphate. Reaction R05803: ATP + 1-Phosphatidyl-1D-myo-inositol 5-phosphate <=> ADP + 1-Phosphatidyl-D-myo-inositol 4,5-bisphosphate [EC 2.7.1.149]. Catalysed by 1-phosphatidylinositol-5-phosphate 4-kinase (PIP4K2, K00920).
- (S)-2-Aminobutanoate <=> 2-Oxobutanoate. Reaction R10991: (S)-2-Aminobutanoate + 2-Oxoglutarate <=> 2-Oxobutanoate + L-Glutamate [EC 2.6.1.42]. Catalysed by branched-chain amino acid aminotransferase (ilvE, K00826).
- (S)-2-Aminobutanoate <=> 2-Oxobutanoate. Reaction R10992: L-Alanine + 2-Oxobutanoate <=> Pyruvate + (S)-2-Aminobutanoate [EC 2.6.1.44]. Catalysed by alanine-glyoxylate transaminase / (R)-3-amino-2-methylpropionate-pyruvate transaminase (AGXT2, K00827).
- (S)-2-Aminobutanoate <=> gamma-L-Glutamyl-L-2-aminobutyrate. Reaction R10993: ATP + L-Glutamate + (S)-2-Aminobutanoate <=> ADP + Orthophosphate + gamma-L-Glutamyl-L-2-aminobutyrate [EC 6.3.2.2]. Catalysed by glutamate---cysteine ligase (gshA, egtA, K01919); glutamate---cysteine ligase catalytic subunit (GCLC, K11204); glutamate---cysteine ligase regulatory subunit (GCLM, K11205).
- gamma-L-Glutamyl-L-2-aminobutyrate <=> Ophthalmate. Reaction R10994: ATP + gamma-L-Glutamyl-L-2-aminobutyrate + Glycine <=> ADP + Orthophosphate + Ophthalmate [EC 6.3.2.3]. Catalysed by glutathione synthase (gshB, K01920); glutathione synthase (GSS, K21456).
- L-Rhamnose <=> L-Rhamnono-1,4-lactone. Reaction R10995: L-Rhamnose + NAD+ <=> L-Rhamnono-1,4-lactone + NADH + H+ [EC 1.1.1.378]. Catalysed by L-rhamnose 1-dehydrogenase (LRA1, K18337).
- (R)-Lipoate <=> Enzyme N6-(lipoyl)lysine. Reaction R11143: ATP + (R)-Lipoate + [Lipoyl-carrier protein]-L-lysine <=> Protein N6-(lipoyl)lysine + AMP + Diphosphate [EC 6.3.1.20]. Catalysed by lipoate---protein ligase (lplA, lplJ, K03800).
- Reaction R11309: Dextran <=> Isomaltose [EC 3.2.1.11]. Catalysed by dextranase (dexA, K05988).
- Isomaltose <=> D-Glucose. Reaction R01718: Isomaltose + H2O <=> alpha-D-Glucose + D-Glucose [EC 3.2.1.10]. Catalysed by oligo-1,6-glucosidase (IMA, malL, K01182); sucrase-isomaltase (SI, K01203).
- Butane <=> 1-Butanol. Reaction R11448: Butane + NADH + H+ + Oxygen <=> 1-Butanol + NAD+ + H2O [EC 1.14.13.230]. Catalysed by butane monooxygenase alpha subunit (bmoX, K21317); butane monooxygenase beta subunit (bmoY, K21318); butane monooxygenase gamma subunit (bmoZ, K21319); butane monooxygenase reductase (bmoC, K21320); butane monooxygenase regulatory protein (bmoB, K21321); butane monooxygenase hypothetical assembly protein (bmoD, K21322).
- Poly(ethylene terephthalate) <=> 4-(2-Hydroxyethoxycarbonyl)benzoate. Reaction R11540: Poly(ethylene terephthalate)(n) + H2O <=> Poly(ethylene terephthalate)(n-1) + 4-(2-Hydroxyethoxycarbonyl)benzoate [EC 3.1.1.101]. Catalysed by poly(ethylene terephthalate) hydrolase (K21104).
- 4-(2-Hydroxyethoxycarbonyl)benzoate <=> Terephthalate. Reaction R11541: 4-(2-Hydroxyethoxycarbonyl)benzoate + H2O <=> Terephthalate + Ethylene glycol [EC 3.1.1.102]. Catalysed by mono(ethylene terephthalate) hydrolase (K21105).
- Oxamate <=> Oxalate. Reaction R11617: Oxamate + H2O <=> Oxalate + Ammonia [EC 3.5.1.126]. Catalysed by oxamate amidohydrolase (hpxW, K22602).
- trans-Aconitate <=> Itaconate. Reaction R11749: trans-Aconitate <=> Itaconate + CO2 [EC 4.1.1.113]. Catalysed by trans-aconitate decarboxylase (TAD1, K22004).
- Triacylated phosphatidyl-myo-inositol tetramannoside <=> Triacylated phosphatidyl-myo-inositol pentamannoside. Reaction R11997: beta-D-Mannosylphosphodecaprenol + Triacylated phosphatidyl-myo-inositol tetramannoside <=> Decaprenol phosphate + Triacylated phosphatidyl-myo-inositol pentamannoside [EC 2.4.1.-]. Catalysed by alpha-1,2-mannosyltransferase (pimE, K13669).
- 1-Phosphatidyl-1D-myo-inositol 3,5-bisphosphate <=> 1-Phosphatidyl-1D-myo-inositol 3-phosphate. Reaction R12124: 1-Phosphatidyl-1D-myo-inositol 3,5-bisphosphate + H2O <=> 1-Phosphatidyl-1D-myo-inositol 3-phosphate + Orthophosphate [EC 3.1.3.-]. Catalysed by phosphatidylinositol 3,5-bisphosphate 5-phosphatase (FIG4, K22913).
- H. pylori KDO2-lipid IVA <=> Stearoyl-KDO2-lipid IVA. Reaction R12193: Octadecanoyl-[acyl-carrier protein] + H. pylori KDO2-lipid IVA <=> Stearoyl-KDO2-lipid IVA + Acyl-carrier protein [EC 2.3.1.-]. Catalysed by Kdo2-lipid IVA lauroyltransferase/acyltransferase (lpxL, htrB, K02517).
- Stearoyl-KDO2-lipid IVA <=> H. pylori KDO2-lipid A. Reaction R12194: Tetradecanoyl-[acp] + Stearoyl-KDO2-lipid IVA <=> H. pylori KDO2-lipid A + Acyl-carrier protein [EC 2.3.1.-]. Catalysed by Kdo2-lipid IVA 3' secondary acyltransferase (lpxJ, K09778).
- Acyl-[acyl-carrier protein] <=> Acyl phosphate. Reaction R12240: Acyl-[acyl-carrier protein] + Orthophosphate <=> Acyl phosphate + Acyl-carrier protein [EC 2.3.1.274]. Catalysed by phosphate acyltransferase (plsX, K03621).
- (R)-3-(3,4-Dihydroxyphenyl)lactate <=> 3-(3,4-Dihydroxyphenyl)pyruvate. Reaction R12252: (R)-3-(3,4-Dihydroxyphenyl)lactate + NADP+ <=> 3-(3,4-Dihydroxyphenyl)pyruvate + NADPH + H+ [EC 1.1.1.237]. Catalysed by hydroxyphenylpyruvate reductase (HPPR, K18606).
- (R)-(Indol-3-yl)lactate <=> Indolepyruvate. Reaction R12256: (R)-(Indol-3-yl)lactate + NAD+ <=> Indolepyruvate + NADH + H+ [EC 1.1.1.110]. Catalysed by aromatic 2-oxoacid reductase (fldH, K23109).
- UDP-N-acetylmuramoyl-L-alanine <=> UDP-N-acetyl-alpha-D-muramoyl-L-alanyl-L-glutamate. Reaction R12272: ATP + UDP-N-acetylmuramoyl-L-alanine + L-Glutamate <=> ADP + Orthophosphate + UDP-N-acetyl-alpha-D-muramoyl-L-alanyl-L-glutamate [EC 6.3.2.53]. Catalysed by UDP-N-acetylmuramoyl-L-alanine---L-glutamate ligase (murD2, K23169).
- UDP-N-acetyl-alpha-D-muramoyl-L-alanyl-L-glutamate <=> UDP-N-acetylmuramoyl-L-alanyl-D-glutamate. Reaction R12271: ATP + UDP-N-acetyl-alpha-D-muramoyl-L-alanyl-L-glutamate + H2O <=> AMP + Diphosphate + UDP-N-acetylmuramoyl-L-alanyl-D-glutamate [EC 5.1.1.23]. Catalysed by UDP-N-acetyl-alpha-D-muramoyl-L-alanyl-L-glutamate epimerase (murL, K23170).
- Polyprenol <=> Dolichol. Reaction R12299: Dolichol + NADP+ <=> Polyprenol + NADPH + H+ [EC 1.3.1.94]. Catalysed by 3-oxo-5-alpha-steroid 4-dehydrogenase 3 / polyprenol reductase (SRD5A3, K12345).
- Dolichol <=> Dolichyl phosphate. Reaction R01003: Dolichyl phosphate + H2O <=> Dolichol + Orthophosphate [EC 3.1.3.51]. Enzyme: dolichyl-phosphatase.
- Dolichol <=> Dolichyl phosphate. Reaction R01018: CTP + Dolichol <=> CDP + Dolichyl phosphate [EC 2.7.1.108]. Catalysed by dolichol kinase (DOLK, K00902).
- Dolichol <=> Dolichal. Reaction R13403: Dolichol + NADP+ <=> Dolichal + NADPH + H+ [EC 1.1.1.441]. Catalysed by polyprenol dehydrogenase [NAD(P)H] (DHRSX, K11170).
- Dolichal <=> ditrans,polycis-Polyprenal. Reaction R13444: Dolichal + NADP+ <=> ditrans,polycis-Polyprenal + NADPH + H+ [EC 1.3.1.94]. Catalysed by 3-oxo-5-alpha-steroid 4-dehydrogenase 3 / polyprenol reductase (SRD5A3, K12345).
- (R)-Lipoate <=> Lipoylprotein. Reaction R12433: ATP + (R)-Lipoate + Glycine cleavage system H <=> Lipoylprotein + AMP + Diphosphate [EC 6.3.1.20]. Catalysed by lipoate---protein ligase (lplA, lplJ, K03800).
- Dihydrolipoate <=> Dihydrolipoyl-AMP. Reaction R12434: ATP + Dihydrolipoate <=> Dihydrolipoyl-AMP + Diphosphate. Catalysed by lipoate---protein ligase (lplA, lplJ, K03800).
- Bilirubin <=> Biliverdin. Reaction R12481: Bilirubin + Oxidised coenzyme F420-(gamma-Glu)n <=> Biliverdin + Reduced coenzyme F420-(gamma-Glu)n [EC 1.3.98.-]. Catalysed by F420H(2)-dependent biliverdin reductase (K23825).
- (2R)-2-Hydroxy-4-(methylsulfanyl)butanoate <=> (2R)-4-(Dimethylsulfaniumyl)-2-hydroxybutanoate. Reaction R12666: S-Adenosyl-L-methionine + (2R)-2-Hydroxy-4-(methylsulfanyl)butanoate <=> S-Adenosyl-L-homocysteine + (2R)-4-(Dimethylsulfaniumyl)-2-hydroxybutanoate [EC 2.1.1.373]. Catalysed by 2-hydroxy-4-(methylsulfanyl)butanoate S-methyltransferase (dsyB, K24666); MTHB methyltransferase / DMSHB decarboxylase (dsyGD, K28065).
- Reaction R13447: (2R)-4-(Dimethylsulfaniumyl)-2-hydroxybutanoate <=> S,S-Dimethyl-beta-propiothetin. Catalysed by MTHB methyltransferase / DMSHB decarboxylase (dsyGD, K28065); DMSHB decarboxylase (DSYE, K28066).
- C22972 <=> C22966 + Hexadecanoic acid. Reaction R12687: C22972 + H2O <=> C22966 + Hexadecanoic acid [EC 3.-.-.-]. Catalysed by GPI inositol-deacylase (PGAP1, K05294).
- C22966 <=> C22967. Reaction R13395: C22966 + H2O <=> C22967 + Unsaturated fatty acid [EC 3.1.1.-]. Catalysed by post-GPI attachment to proteins factor 3 (PGAP3, PER1, K23553).
- Daidzin <=> Daidzein. Reaction R13051: Daidzin + H2O <=> Daidzein + beta-D-Glucose [EC 3.2.1.21]. Catalysed by beta-glucosidase (bglX, K05349); beta-glucosidase (bglB, K05350).
- Reaction R13068: Kaempferol <=> Dihydrokaempferol. Catalysed by flavone/flavonol reductase (flr, K26176).
- beta-L-Fucopyranose <=> L-Fucono-1,5-lactone. Reaction R13105: beta-L-Fucopyranose + NADP+ <=> L-Fucono-1,5-lactone + NADPH + H+ [EC 1.1.1.435]. Catalysed by L-fucose dehydrogenase (K18333).
- Sialyl-3-paragloboside <=> IV4GalNAcb-SPG ganglioside. Reaction R13169: Sialyl-3-paragloboside + UDP-N-acetyl-D-galactosamine <=> IV4GalNAcb-SPG ganglioside + UDP [EC 2.4.1.165, 2.4.1.-]. Catalysed by beta-1,4-N-acetylgalactosaminyltransferase 2 (B4GALNT2, K09655).
- Globo-H <=> Globo-A. Reaction R13171: Globo-H + UDP-N-acetyl-D-galactosamine <=> Globo-A + UDP [EC 2.4.1.40]. Catalysed by histo-blood group ABO system transferase (ABO, K00709).
- Globo-H <=> Globo-B. Reaction R13172: Globo-H + UDP-D-galactose <=> Globo-B + UDP [EC 2.4.1.37]. Catalysed by histo-blood group ABO system transferase (ABO, K00709).
- Type II A antigen <=> III3,IV2Fuca,IV3GalNAca-nLc4-Cer. Reaction R13173: Type II A antigen + GDP-L-fucose <=> III3,IV2Fuca,IV3GalNAca-nLc4-Cer + GDP [EC 2.4.1.65]. Catalysed by galactoside 3(4)-fucosyltransferase 3 (FUT3, K00716).
- 2-Dehydro-3-deoxy-L-fuconate <=> (S)-Lactaldehyde. Reaction R13181: 2-Dehydro-3-deoxy-L-fuconate <=> Pyruvate + (S)-Lactaldehyde [EC 4.1.2.64]. Catalysed by 2-dehydro-3-deoxy-L-fuconate aldolase (fucH, K26911).
- beta-D-Fructose 2,6-bisphosphate <=> D-Fructose 6-phosphate. Reaction R13202: ATP + D-Fructose 6-phosphate <=> ADP + beta-D-Fructose 2,6-bisphosphate [EC 2.7.1.105]. Catalysed by 6-phosphofructo-2-kinase (PFK, K00900).
- 5alpha-Pregnane-3,20-dione <=> 5alpha-Pregnan-17alpha-ol-3,20-dione. Reaction R13212: 5alpha-Pregnane-3,20-dione + [Reduced NADPH---hemoprotein reductase] + Oxygen <=> 5alpha-Pregnan-17alpha-ol-3,20-dione + [Oxidized NADPH---hemoprotein reductase] + H2O [EC 1.14.14.19]. Catalysed by steroid 17alpha-monooxygenase / 17alpha-hydroxyprogesterone deacetylase (CYP17A, K00512).
- N1-Hydroxy-N1-succinylputrescine <=> Pre-putrebactin. Reaction R13315: ATP + 2 N1-Hydroxy-N1-succinylputrescine <=> AMP + Diphosphate + Pre-putrebactin [EC 6.3.2.63]. Catalysed by putrebactin synthase (pubC, K28698).
- (9Z,11E)-(13S)-13-Hydroperoxyoctadeca-9,11-dienoic acid <=> (9Z,11E)-12-[(1E)-Hex-1-en-1-yloxy]dodeca-9,11-dienoic acid. Reaction R13321: (9Z,11E)-(13S)-13-Hydroperoxyoctadeca-9,11-dienoic acid <=> (9Z,11E)-12-[(1E)-Hex-1-en-1-yloxy]dodeca-9,11-dienoic acid + H2O [EC 4.2.1.183]. Catalysed by etheroleic acid synthase (DES, K27599); etheroleic acid synthase (CYP74M3, K27600).
- Reaction R13341: 11-Demethylbrucine <=> Brucine. Catalysed by hydroxystrychnine O-methyltransferase (OMT, K27787).
- 2-Aminoethylphosphonate <=> Phosphonoacetaldehyde. Reaction R13389: 2-Aminoethylphosphonate + Oxygen + H2O <=> Phosphonoacetaldehyde + Ammonia + Hydrogen peroxide [EC 1.5.3.27]. Catalysed by 2-(methylaminoethyl)phosphonate oxidase (pbfD, K27877).
- (GlcN)1 (Man)3 (EtN)2 (P)2 (protein)1 (Ino-P)1 <=> (GalNAc)1 (GlcN)1 (Man)3 (EtN)2 (P)2 (protein)1 (Ino-P)1. Reaction R13390: UDP-N-acetyl-D-galactosamine + G13046 <=> UDP + G13350. Catalysed by post-GPI attachment to proteins factor 4 (PGAP4, TMEM246, K26235).
- (GalNAc)1 (GlcN)1 (Man)3 (EtN)2 (P)2 (protein)1 (Ino-P)1 <=> (Gal)1 (GalNAc)1 (GlcN)1 (Man)3 (EtN)2 (P)2 (protein)1 (Ino-P)1. Reaction R13391: UDP-D-galactose + G13350 <=> UDP + G13351 [EC 2.4.1.62]. Catalysed by ganglioside galactosyltransferase (B3GALT4, K00715).
- (GlcN)1 (Man)4 (EtN)1 (P)1 (protein)1 (Cer)1 (Ino-P)1 <=> (GlcN)1 (Man)5 (EtN)1 (P)1 (protein)1 (Cer)1 (Ino-P)1. Reaction R13393: GDP-D-mannose + G13356 <=> GDP + G13357 [EC 2.4.1.-]. Catalysed by alpha1,3-mannosyltransferase (CLPA, K27886).
- Polyprenol <=> ditrans,polycis-Polyprenal. Reaction R13402: Polyprenol + NAD+ <=> ditrans,polycis-Polyprenal + NADH + H+ [EC 1.1.1.441]. Catalysed by polyprenol dehydrogenase [NAD(P)H] (DHRSX, K11170).
- Links (2R)-2-Hydroxy-4-(methylsulfanyl)butanoate and 4-Methylthio-2-oxobutanoic acid. Reaction R13446: (2R)-2-Hydroxy-4-(methylsulfanyl)butanoate + NADP+ <=> 4-Methylthio-2-oxobutanoic acid + NADPH + H+ [EC 1.1.1.-].
- 21-Deoxycortisol <=> 11beta-Hydroxyandrost-4-ene-3,17-dione. Reaction R13460: 21-Deoxycortisol + [Reduced NADPH---hemoprotein reductase] + Oxygen <=> 11beta-Hydroxyandrost-4-ene-3,17-dione + Acetate + [Oxidized NADPH---hemoprotein reductase] + H2O [EC 1.14.14.32]. Catalysed by steroid 17alpha-monooxygenase / 17alpha-hydroxyprogesterone deacetylase (CYP17A, K00512).
- 4-(1-Methyl-2-pyrrolidinyl)-3-oxobutanoate <=> Ecgonone. Reaction R13546: 4-(1-Methyl-2-pyrrolidinyl)-3-oxobutanoate + [Reduced NADPH---hemoprotein reductase] + Oxygen <=> Ecgonone + [Oxidized NADPH---hemoprotein reductase] + 2 H2O [EC 1.14.14.194]. Catalysed by ecgonone synthase (CYP82M3, K25581); ecgonone synthase (CYP81AN15, K28354).
- Ecgonone <=> Ecgonone methyl ester. Reaction R13502: S-Adenosyl-L-methionine + Ecgonone <=> S-Adenosyl-L-homocysteine + Ecgonone methyl ester [EC 2.1.1.403]. Catalysed by methylecgonone synthase (MT4, K28316).
- 5,20-Epoxytaxa-11-en-4alpha-yl acetate <=> 5,20-Epoxy-9alpha-hydroxytaxa-11-en-4alpha-yl acetate. Reaction R13550: 5,20-Epoxytaxa-11-en-4alpha-yl acetate + [Reduced NADPH---hemoprotein reductase] + Oxygen <=> 5,20-Epoxy-9alpha-hydroxytaxa-11-en-4alpha-yl acetate + [Oxidized NADPH---hemoprotein reductase] + H2O [EC 1.14.14.185]. Catalysed by taxane 9alpha-hydroxylase (CYP725A22, K27503).
- Links 5,20-Epoxy-9alpha-hydroxytaxa-11-en-4alpha-yl acetate and 5,20-Epoxy-9-oxotaxa-11-en-4alpha-yl acetate. Reaction R13551: 5,20-Epoxy-9alpha-hydroxytaxa-11-en-4alpha-yl acetate + 2-Oxoglutarate + Oxygen <=> 5,20-Epoxy-9-oxotaxa-11-en-4alpha-yl acetate + Succinate + CO2 + H2O [EC 1.14.20.16]. Enzyme: 4alpha,5beta-5,20-epoxytax-11-ene-4,9-diol 9-dehydrogenase.
- N-Citryl-ethanolamine <=> Alanyl-O-citryl-aminoehanol. Reaction R13583: N-Citryl-ethanolamine + L-Alanine + ATP <=> Alanyl-O-citryl-aminoehanol + Orthophosphate + ADP [EC 6.3.2.-]. Catalysed by O-citryl-ethanolamine-alanine ligase (pvsA, K28706).
- N1-Hydroxy-N1-succinylputrescine <=> 4-[[(3S)-4-Amino-3-hydroxybutyl]-hydroxyamino]-4-oxobutanoic acid. Reaction R13589: N1-Hydroxy-N1-succinylputrescine + Oxygen + NADH <=> 4-[[(3S)-4-Amino-3-hydroxybutyl]-hydroxyamino]-4-oxobutanoic acid + H2O + NAD+ [EC 1.14.13.-]. Catalysed by hydroxy-succinyl-putrescine oxygenase (alcE, K28699).
- N1-Hydroxy-N1-succinylputrescine <=> 4-[[(3S)-4-Amino-3-hydroxybutyl]-hydroxyamino]-4-oxobutanoic acid. Reaction R13590: N1-Hydroxy-N1-succinylputrescine + Oxygen + NADPH <=> 4-[[(3S)-4-Amino-3-hydroxybutyl]-hydroxyamino]-4-oxobutanoic acid + H2O + NADP+ [EC 1.14.13.-]. Catalysed by hydroxy-succinyl-putrescine oxygenase (alcE, K28699).
- Pre-alcaligin <=> Alcaligin. Reaction R13592: Pre-alcaligin + ATP <=> Alcaligin + Diphosphate + AMP [EC 6.3.2.-]. Catalysed by alcaligin synthetase (alcC, K28700).
- N1-Citryl-N4-acetyl-N4-hydroxy-1-aminopropane + N4-Acetyl-N4-hydroxy-1-aminopropane <=> Schizokinen. Reaction R13596: N4-Acetyl-N4-hydroxy-1-aminopropane + N1-Citryl-N4-acetyl-N4-hydroxy-1-aminopropane + ATP <=> Schizokinen + Diphosphate + AMP [EC 6.3.2.-]. Catalysed by schizokinen synthase (rhbF, K28696).
- Triuret <=> 1-Carboxybiuret. Reaction R13636: Triuret + H2O <=> 1-Carboxybiuret + Ammonia [EC 3.5.2.-]. Catalysed by triuret hydrolase (trtA, K28691).
- D-Cysteate <=> Pyruvate. Reaction R13759: D-Cysteate + H2O <=> Pyruvate + HSO3- + Ammonia. Catalysed by L-cysteate sulfo-lyase (cuyA, K17950).
- Reaction R00081: Oxygen + 4 Ferrocytochrome c + 8 H+ <=> 4 Ferricytochrome c + 2 H2O + 4 H+ [EC 7.1.1.9, 1.7.2.1]. Enzyme: cytochrome-c oxidase.
- Reaction R02509: N,N-Dimethylformamide + H2O <=> Dimethylamine + Formate [EC 3.5.1.56]. Catalysed by N,N-dimethylformamidase large subunit (dmfA2, K03418); N,N-dimethylformamidase small subunit (dmfA1, K25305).
- Reaction R02592: N-Dimethyl-2-aminoethylphosphonate + Activated methyl group <=> N-Trimethyl-2-aminoethylphosphonate.
- Reaction R02768: Acyl-[acyl-carrier protein] + Malonyl-[acyl-carrier protein] <=> 3-Oxoacyl-[acyl-carrier protein] + CO2 + Acyl-carrier protein [EC 2.3.1.179, 2.3.1.41]. Catalysed by 3-oxoacyl-[acyl-carrier-protein] synthase I (fabB, K00647); 3-oxoacyl-[acyl-carrier-protein] synthase II (fabF, OXSM, K09458).
- Reaction R04250: 2-Aminoethylphosphonate <=> N-Monomethyl-2-aminoethylphosphonate.
- Reaction R04925: N-Monomethyl-2-aminoethylphosphonate <=> N-Dimethyl-2-aminoethylphosphonate.
- Reaction R05369: 1,3,4,6-Tetrachloro-1,4-cyclohexadiene + H2O <=> 2,4,5-Trichloro-2,5-cyclohexadiene-1-ol + Hydrochloric acid [EC 3.8.1.5]. Catalysed by haloalkane dehalogenase (dhaA, K01563).
- Reaction R05370: 2,4,5-Trichloro-2,5-cyclohexadiene-1-ol + H2O <=> 2,5-Dichloro-2,5-cyclohexadiene-1,4-diol + Hydrochloric acid [EC 3.8.1.5]. Catalysed by haloalkane dehalogenase (dhaA, K01563).
- Reaction R05386: Lindane <=> gamma-Pentachlorocyclohexene + Hydrochloric acid [EC 4.5.1.-]. Catalysed by gamma-hexachlorocyclohexane dehydrochlorinase (linA, K15236).
- Reaction R05387: gamma-Pentachlorocyclohexene <=> 1,3,4,6-Tetrachloro-1,4-cyclohexadiene + Hydrochloric acid [EC 4.5.1.-]. Catalysed by gamma-hexachlorocyclohexane dehydrochlorinase (linA, K15236).
- Reaction R06268: Magnesium protoporphyrin monomethyl ester + S-Adenosyl-L-methionine + H2O <=> 13(1)-Hydroxy-magnesium-protoporphyrin IX 13-monomethyl ester + 5'-Deoxyadenosine + L-Methionine [EC 1.21.98.3]. Catalysed by anaerobic magnesium-protoporphyrin IX monomethyl ester cyclase (bchE, K04034).
- Reaction R06269: 13(1)-Hydroxy-magnesium-protoporphyrin IX 13-monomethyl ester + S-Adenosyl-L-methionine <=> 13(1)-Oxo-magnesium-protoporphyrin IX 13-monomethyl ester + 5'-Deoxyadenosine + L-Methionine [EC 1.21.98.3]. Catalysed by anaerobic magnesium-protoporphyrin IX monomethyl ester cyclase (bchE, K04034).
- Reaction R06270: 13(1)-Oxo-magnesium-protoporphyrin IX 13-monomethyl ester + S-Adenosyl-L-methionine <=> Divinylprotochlorophyllide + 5'-Deoxyadenosine + L-Methionine [EC 1.21.98.3]. Catalysed by anaerobic magnesium-protoporphyrin IX monomethyl ester cyclase (bchE, K04034).
- Reaction R07427: Campesterol <=> Campest-4-en-3beta-ol.
- Reaction R07467: Campestanol + Oxygen + Reduced acceptor <=> 6alpha-Hydroxycampestanol + H2O + Acceptor.
- Reaction R07468: 6alpha-Hydroxycampestanol <=> 6-Oxocampestanol.
- Reaction R07695: 2,3-Dihydroxynaphthalene <=> Salicylate.
- Reaction R07696: 3-Hydroxy-2-naphthoate <=> 2,3-Dihydroxynaphthalene.
- Reaction R08063: trans-Zeatin riboside triphosphate + H2O <=> trans-Zeatin riboside diphosphate + Orthophosphate.
- Reaction R08064: trans-Zeatin riboside diphosphate + H2O <=> trans-Zeatin riboside monophosphate + Orthophosphate.
- Reaction R08070: trans-Zeatin riboside monophosphate + H2O <=> trans-Zeatin riboside + Orthophosphate.
- Reaction R08073: trans-Zeatin riboside + H2O <=> Zeatin + D-Ribose.
- Reaction R08077: tRNA containing 6-isopentenyladenosine <=> cis-Prenyl-tRNA.
- Reaction R08078: cis-Prenyl-tRNA <=> cis-Zeatin riboside monophosphate.
- Reaction R08079: cis-Zeatin riboside monophosphate + H2O <=> cis-Zeatin riboside + Orthophosphate.
- Reaction R08080: cis-Zeatin riboside + H2O <=> cis-Zeatin + D-Ribose.
- Reaction R13144: L-Fucose <=> beta-L-Fucopyranose. Non-enzymatic.
- Reaction R13224: Hydroquinone + 2 Ferricytochrome c <=> Quinone + 2 Ferrocytochrome c + 2 H+ [EC 7.1.1.8]. Enzyme: quinol---cytochrome-c reductase.
- Reaction R13392: CMP-N-acetylneuraminate + G13351 <=> CMP + G13352.
- Reaction R13493: Taxa-4(20),11(12)-dien-5alpha-yl acetate + [Reduced NADPH---hemoprotein reductase] + Oxygen <=> 5,20-Epoxytaxa-11-en-4alpha-yl acetate + [Oxidized NADPH---hemoprotein reductase] + H2O [EC 1.14.14.191]. Enzyme: taxane oxetanase 1.
- Reaction R13494: 10-Deacetyl-1-deoxybaccatin III + [Reduced NADPH---hemoprotein reductase] + Oxygen <=> 10-Deacetylbaccatin III + [Oxidized NADPH---hemoprotein reductase] + H2O [EC 1.14.14.192]. Enzyme: taxoid 1beta-hydroxylase.
- Reaction R13543: Ecgonone <=> Tropinone + CO2. Non-enzymatic.
- Reaction R13544: 1-Methylpyrrolinium + 3-Oxoglutarate <=> 4-(1-Methyl-2-pyrrolidinyl)-3-oxobutanoate + CO2 + H+. Non-enzymatic.
- Reaction R13645: L-Fucose <=> alpha-L-Fucopyranose. Non-enzymatic.

Other orthologs on the map:
- methyl coenzyme M reductase system, component A2 (K00400)
- cytochrome c oxidase cbb3-type subunit I (ccoN, K00404) [EC 7.1.1.9]
- cytochrome c oxidase cbb3-type subunit II (ccoO, K00405)
- cytochrome c oxidase cbb3-type subunit III (ccoP, K00406)
- cytochrome c oxidase cbb3-type subunit IV (ccoQ, K00407)
- ubiquinol-cytochrome c reductase cytochrome b/c1 subunit (fbcH, K00410)
- ubiquinol-cytochrome c reductase iron-sulfur subunit (UQCRFS1, RIP1, K00411) [EC 7.1.1.8]
- ubiquinol-cytochrome c reductase cytochrome b subunit (CYTB, petB, K00412)
- ubiquinol-cytochrome c reductase cytochrome c1 subunit (CYC1, CYT1, K00413)
- ubiquinol-cytochrome c reductase core subunit 1 (QCR1, UQCRC1, K00414)
- ubiquinol-cytochrome c reductase core subunit 2 (QCR2, UQCRC2, K00415)
- ubiquinol-cytochrome c reductase subunit 6 (QCR6, UQCRH, K00416)
- ubiquinol-cytochrome c reductase subunit 7 (QCR7, UQCRB, K00417)
- ubiquinol-cytochrome c reductase subunit 8 (QCR8, UQCRQ, K00418)
- ubiquinol-cytochrome c reductase subunit 9 (QCR9, UCRC, K00419)
- ubiquinol-cytochrome c reductase subunit 10 (QCR10, UQCR, K00420)
- cytochrome bd-I ubiquinol oxidase subunit X (cydX, K00424) [EC 7.1.1.7]
- stearoyl-CoA desaturase (Delta-9 desaturase) (SCD, desC, K00507) [EC 1.14.19.1]
- penicillin-binding protein 2B (pbp2B, penA, K00687)
